# 3-oxo-delta5-steroid delta5-delat4-isomerase
KEGG reaction R02644

[Equation]
3-Oxo-Delta5-steroid <=> 3-Oxo-Delta4-steroid

[Compounds]
- 3-Oxo-Delta4-steroid (C00619, C19H28O)
- 3-Oxo-Delta5-steroid (C01034, C19H28O)

[Substrate-product pairs]
- 3-Oxo-Delta4-steroid / 3-Oxo-Delta5-steroid (RC00762)

[Enzymes]
- steroid Delta-isomerase (EC 5.3.3.1)

[Comment]
- many enzymes also have 3-oxidoreductase activity (see ec 1.1.1.145 or R03176) and convert 3beta-hydroxy-delta5-steroid into 3-oxo-delta4-steroid.
- general reaction (see R01837, R02216, R02499, R02840, R03327, R04163, R04678, R04849 and R09920)

[Cross-references]
- RHEA: 14712
